Organism: Homo sapiens
Source: HGNC, mainclass

Members (5):
PGF, VEGFA, VEGFB, VEGFC, VEGFD

Category: VEGF family